Ctsl (MGI:MGI:88564)
GO-CAM causal activity model. Organism: Mus musculus.

Annotated activities:
- Ctsl has cysteine-type carboxypeptidase activity [PMID 11023992]
- Ctsl acts causally upstream of or within negative regulation of keratinocyte proliferation [PMID 11023992]
- Ctsl acts causally upstream of or within hair follicle morphogenesis [PMID 11023992]
- Ctsl acts causally upstream of or within catagen (occurs in back skin) [PMID 11023992]
- PR:000037136 acts causally upstream of or within protein processing [PMID 15099520]
- Ctsl acts causally upstream of or within protein autoprocessing [PMID 1482371]
- PR:000037136 acts causally upstream of or within regulation of actin cytoskeleton organization [PMID 21911934]
- Ctsl acts causally upstream of or within decidualization [PMID 9310336]
- Ctsl has protein binding; input Ctla2b [PMID 14681235]
Other statements:
- Ctsl (located in cytoplasmic vesicle (part of trophectoderm; part of trophoblast giant cell)) [PMID 9310336]
- Ctsl (located in extracellular region) [PMID 9310336]
- Ctsl (located in lysosome) [PMID 11023992]
- PR:000037136 (located in nucleus) [PMID 15099520]